SYNE2 (Homo sapiens): relations recorded in Comparative Toxicogenomics Database
This database curates links between chemicals and genes. Its gene-to-gene pairs are inferred by rule, often only because both genes are linked to the same chemical, so the cited papers may not show a direct effect.

SYNE2 has its expression controlled by FGF2 [PMID 37664457]; NOG [PMID 27188386].
SYNE2 has its state changed by ABCB1 [PMID 25728017, 28903495]; ALAD [PMID 16341691, 19515364, 20510440, 28903495, 30025905, 30081045]; ALDH2 [PMID 28212632, 28903495]; BACH1 [PMID 28903495, 36096218]; GCLM [PMID 25728017, 28903495]; GSTT1 [PMID 25728017, 28903495]; HECTD4 [PMID 28212632, 28903495]; MT2A [PMID 22005883, 28903495]; MYL2 [PMID 28212632, 28903495]; SLC11A2 [PMID 25483413, 28903495]; SLC4A7 [PMID 17687451, 28903495]; STIM1 [PMID 24953315, 28903495]; TRPC1 [PMID 24953315, 28903495]; VDR [PMID 19515364, 20692022, 23433214, 28903495].
SYNE2 is affected by (-)-demecolcine [PMID 23649840]; (-)-epigallocatechin 3-gallate [PMID 22079256]; 1,3-benzothiazole-2-thiol [PMID 24211530]; 2,2',4,4'-Tetrabromodiphenyl ether [PMID 31675489]; 2-methylcholine [PMID 21179406]; 2-palmitoylglycerol [PMID 37199045]; 3,3',5,5'-tetrabromobisphenol A [PMID 31675489]; 4,4'-sulfonyldiphenol [PMID 31601247]; 7beta-aminocephalosporanic acid [PMID 24211530]; Aflatoxin B2 alpha [PMID 30157460]; CGP 52608 [PMID 28238834]; FR900359 [PMID 37730182]; N(alpha)-methyl-L-tryptophan [PMID 31054353]; Vincristine [PMID 23649840]; acrolein [PMID 24211530, 32699268, 32845096]; aflatoxin B1 [PMID 30157460]; alpha-pinene [PMID 32699268]; ammonium hexachloroplatinate [PMID 24211530]; aristolochic acid A [PMID 33212167]; benzo[a]pyrene [PMID 21715664, 22316170, 26238291, 27901495, 30157460]; benzo[a]pyrene diol epoxide I [PMID 19150397, 26238291]; benzo[e]pyrene [PMID 30157460]; bisphenol A [PMID 31601247, 33376534, 37567409]; butanal [PMID 26079696]; caffeine [PMID 35688186].
SYNE2 is affected by chloropicrin [PMID 24211530]; cinnamaldehyde [PMID 24211530]; cisplatin [PMID 27392435]; coumestrol [PMID 19167446]; decabromodiphenyl ether [PMID 31675489]; diallyl trisulfide [PMID 34995734]; diuron [PMID 35967413]; dorsomorphin [PMID 27188386]; doxorubicin [PMID 29803840]; epichlorohydrin [PMID 24211530]; ethyl methanesulfonate [PMID 23649840]; formaldehyde [PMID 27664576]; fulvestrant [PMID 31601247]; hexamethylene diisocyanate [PMID 24211530]; ivermectin [PMID 32959892]; lead(0) [PMID 28903495]; methapyrilene [PMID 30157460]; methyl methanesulfonate [PMID 23649840]; methylarsonous acid [PMID 23487506]; methylmercury chloride [PMID 28001369]; ozone [PMID 32699268, 32845096]; paracetamol [PMID 21420995]; picoxystrobin [PMID 33512557]; potassium chromate [PMID 22079256]; quercetin [PMID 35688186].
SYNE2 is affected by ribonucleotide; rotenone [PMID 28374803, 33512557]; sunitinib [PMID 31533062]; tebufenpyrad [PMID 33512557]; thimerosal [PMID 27188386]; thiram [PMID 24211530]; trichostatin A [PMID 24935251, 27188386]; valproic acid [PMID 23179753, 28001369, 29427782]; volatile organic compound [PMID 32699268]; vorinostat [PMID 27188386].
SYNE2 is in a complex with RORA.